Vitamin B6 (SMP0002387, PW002488)

Organism: Saccharomyces cerevisiae
Category: Metabolite Pathway / Metabolic

Description:
Vitamin B6 belongs to the vitamin B complex group and is water-soluble. The active form is Pyridoxal phosphate (PLP) which acts as a cofactor for various essential enzymes in reactions including: amino acid metabolism, transamination, deamination, and decarboxylation. Other forms of the vitamin include: pyridoxine (PN), pyridoxine 5’-phosphate (PNP), pyridoxal (PL), pyridoxamine (PM), pyridoxamine 5’-phosphate (PMP), and 4-pyridoxic acid (PA). Most animals are unable to synthesize the vitamin while most bacteria are able too. Some organisms also import the vitamin to supplement or augment biosynthesis. S. cerevisiae has transporter Tpn1p on the plasma membrane to import vitamin B6. It transports mostly PN, a precursor of PLP, but also PM and PL. Vitamin B6 is also an antioxidant to provide protection against reactive oxygen species. It has been shown that vitamin B6 synthesis is increased in response to cell stress.

Reactions and transport:
1. Pyridoxal + Adenosine triphosphate => Adenosine diphosphate + Pyridoxal 5'-phosphate; enzyme: Pyridoxal kinase
2. Pyridoxamine + Adenosine triphosphate => Adenosine diphosphate + Pyridoxamine 5'-phosphate; enzyme: Pyridoxal kinase
3. Water + Pyridoxamine 5'-phosphate + Oxygen => Hydrogen peroxide + Ammonium + Pyridoxal 5'-phosphate; enzyme: Pyridoxine 5'-phosphate oxidase
4. D-Glyceraldehyde 3-phosphate + Hydrogen Ion + Pyruvic acid => Carbon dioxide + 1-Deoxy-D-xylulose 5-phosphate; enzyme: 1-deoxyxylulose-5-phosphate synthase; EC 2.2.1.7
5. Pyridoxine + Adenosine triphosphate => Adenosine diphosphate + Hydrogen Ion + Pyridoxine 5'-phosphate; enzyme: Pyridoxal kinase; EC 2.7.1.35
6. Oxygen + Pyridoxine 5'-phosphate => Hydrogen peroxide + Pyridoxal 5'-phosphate; enzyme: Pyridoxine 5'-phosphate oxidase; EC 1.4.3.5
7. NAD + D-Erythrose 4-phosphate + Water => Hydrogen Ion + NADH + 4-Phospho-D-erythronate; enzyme: erythrose 4-phosphate dehydrogenase (TDH1); EC 1.2.1.72; in Cytosol
8. NAD + 4-Phospho-D-erythronate => NADH + Hydrogen Ion + 2-Oxo-3-hydroxy-4-phosphobutanoic acid; enzyme: Formate dehydrogenase 2 (FDH2); EC 1.1.1.290
9. L-Glutamic acid + 2-Oxo-3-hydroxy-4-phosphobutanoic acid <=> O-Phospho-4-hydroxy-L-threonine + Oxoglutaric acid; enzyme: 3-phosphoserine aminotransferase / phosphohydroxythreonine aminotransferase
10. O-Phospho-4-hydroxy-L-threonine + NAD => NADH + Hydrogen Ion + 2-Amino-3-oxo-4-phosphonooxybutyrate; enzyme: 4-hydroxy-L-threonine phosphate dehydrogenase, NAD-dependent; EC 1.1.1.262
11. Hydrogen Ion + 2-Amino-3-oxo-4-phosphonooxybutyrate => 2-Amino-3-phosphonopropionic acid + Carbon dioxide; spontaneous
12. 2-Amino-3-phosphonopropionic acid + 1-Deoxy-D-xylulose 5-phosphate => 2 Water + Hydrogen Ion + Phosphate + Pyridoxine 5'-phosphate; enzyme: Pyridoxine 5'-phosphate synthase; EC 2.6.99.2

Proteins:
Formate dehydrogenase 2 (FDH2, P0CT22); Glyceraldehyde-3-phosphate dehydrogenase 1 (TDH1, P00360)

Metabolites:
1-Deoxy-D-xylulose 5-phosphate; 2-Amino-3-oxo-4-phosphonooxybutyrate; 2-Amino-3-phosphonopropionic acid; 2-Oxo-3-hydroxy-4-phosphobutanoic acid; 4-Phospho-D-erythronate; Adenosine diphosphate; Adenosine triphosphate; Ammonium; Carbon dioxide; D-Erythrose 4-phosphate; D-Glyceraldehyde 3-phosphate; Hydrogen Ion; Hydrogen peroxide; L-Glutamic acid; NAD; NADH; O-Phospho-4-hydroxy-L-threonine; Oxoglutaric acid; Oxygen; Phosphate; Pyridoxal; Pyridoxal 5'-phosphate; Pyridoxamine; Pyridoxamine 5'-phosphate; Pyridoxine; Pyridoxine 5'-phosphate; Pyruvic acid; Water

References:
PMID 14764090, PMID 12686115, PMID 7896706, PMID 12649274, PMID 19145213, PMID 6833300, PMID 8641269, PMID 24374639, PMID 22448915, PMID 11921099